Protoheme biosynthesis in Staphylococcus aureus (strain COL)

Class: Porphyrin-containing compound metabolism

Member: Coproheme decarboxylase, gene chdC (SACOL0633), UniProt Q5HI89, EC 1.3.98.5
  Fe-coproporphyrin III + 2 H2O2 + 2 H(+) => heme b + 2 CO2 + 4 H2O [RHEA:56516]
  Fe-coproporphyrin III + H2O2 + H(+) => harderoheme III + CO2 + 2 H2O [RHEA:57940]
  harderoheme III + H2O2 + H(+) => heme b + CO2 + 2 H2O [RHEA:57944]
  Cofactors: Fe-coproporphyrin III
  Function: Involved in coproporphyrin-dependent heme b biosynthesis. Catalyzes the decarboxylation of Fe-coproporphyrin III (coproheme) to heme b (protoheme IX), the last step of the pathway. The reaction occurs in a stepwise manner with a three-propionate intermediate.
  Evidence for the pathway: by sequence model
Member: Coproporphyrin III ferrochelatase, gene cpfC (SACOL1888), UniProt Q5HEU3, EC 4.99.1.9
  coproporphyrin III + Fe(2+) => Fe-coproporphyrin III + 2 H(+) [RHEA:49572]
  Location: Cytoplasm
  Function: Involved in coproporphyrin-dependent heme b biosynthesis. Catalyzes the insertion of ferrous iron into coproporphyrin III to form Fe-coproporphyrin III.
  Evidence for the pathway: by sequence model
